hsa-miR-655-5p
Homo sapiens, miRTarBase

Content: experimentally tested microRNA to target interactions; genes are those of the organism named

Weak evidence from HITS-CLIP, PMID 19536157 (4):
CYP4F11, MAPK8IP2, PPP3CC, RNF145

Weak evidence from HITS-CLIP, PMID 22927820 (1):
HNRNPU

Weak evidence from HITS-CLIP, PMID 23313552 (5):
- ADNP2 (ADNP homeobox 2)
- AMD1 (adenosylmethionine decarboxylase 1)
- DCAF15 (DDB1 and CUL4 associated factor 15)
- GOLGA1 (golgin A1)
- SNX4 (sorting nexin 4)

Weak evidence from HITS-CLIP, PMID 23824327 (5):
FBXW2, IFNAR2, NRXN3, TRIM71, DENND5B

Weak evidence from HITS-CLIP, PMID 27418678 (2):
- PTCD3 (pentatricopeptide repeat domain 3)
- SP110 (SP110 nuclear body protein)

Weak evidence from PAR-CLIP, PMID 20371350 (5):
HNRNPDL SEC14L5 MSL2 SMIM13 GRPEL2

Weak evidence from PAR-CLIP, PMID 21572407 (9):
- CTSB (cathepsin B)
- CCND1 (cyclin D1)
- NAP1L1 (nucleosome assembly protein 1 like 1)
- ZNF490 (zinc finger protein 490)
- RHEBP1 (RHEB pseudogene 1)
- RELCH (RAB11 binding and LisH domain, coiled-coil and HEAT repeat containing)
- RSL1D1 (ribosomal L1 domain containing 1)
- DSTN (destrin, actin depolymerizing factor)
- PDCD4 (programmed cell death 4)

Weak evidence from PAR-CLIP, PMID 22012620 (1):
SKP1

Weak evidence from PAR-CLIP, PMID 22100165 (13):
- GASK1B (golgi associated kinase 1B)
- CRNKL1 (crooked neck pre-mRNA splicing factor 1)
- INIP (INTS3 and NABP interacting protein)
- THAP1 (THAP domain containing 1)
- MED21 (mediator complex subunit 21)
- TAB2 (TGF-beta activated kinase 1 (MAP3K7) binding protein 2)
- TMEM196 (transmembrane protein 196)
- THUMPD3 (THUMP domain 3 tRNA guanosine methyltransferase)
- UQCC6 (ubiquinol-cytochrome c reductase complex assembly factor 6)
- ACSL3 (acyl-CoA synthetase long chain family member 3)
- PRPF4 (pre-mRNA splicing tri-snRNP complex factor PRPF4)
- CDADC1 (cytidine and dCMP deaminase domain containing 1)
- LNPK (lunapark, ER junction formation factor)

Weak evidence from PAR-CLIP, PMID 22291592 (1):
- LBR (lamin B receptor)

Weak evidence from PAR-CLIP, PMID 23446348 (13):
CASP10 DBT GABPB1 LRRC58 NOA1 PRKAR2A SAMD8 SCO1 SLC30A5 SPTLC2 ZNF100 ZNF431 ZNF514

Weak evidence from PAR-CLIP, PMID 23592263 (32):
VPS52, ABHD14B, KRT8, ZC3HAV1L, CCNF, DPM2, RHOB, NCBP2, QDPR, CHSY1, SLC11A2, SEC24A, ARMCX6, MTMR12, WDR26, CARNMT1, SLC25A33, TFPI, TBC1D5, AGTRAP, SMAD5, ZNF385A, CLDND1, PACSIN1, SERAC1,
DVL3, NCKAP1, RRM2, XPOT, TRIB1, RNF126, SLC25A28

Weak evidence from PAR-CLIP, PMID 24398324 (2):
CDC50B, NRBF2

Weak evidence from PAR-CLIP, PMID 26701625 (16):
MYC, PIK3CD, KLHDC10, LINC01556, PYCR1, ORAI2, TJAP1, CD180, ZCCHC4, TOR2A, PGBD4, SLC16A1, LARP1, KDM2A, PRR14L, RNF40

Weak evidence from PAR-CLIP, PMID 27292025 (15):
- ANKDD1A (ankyrin repeat and death domain containing 1A)
- CDC42EP4 (CDC42 effector protein 4)
- CLDN12 (claudin 12)
- COMT (catechol-O-methyltransferase)
- DDX19B (DEAD-box helicase 19B)
- DYNC1LI2 (dynein cytoplasmic 1 light intermediate chain 2)
- GLMP (glycosylated lysosomal membrane protein)
- IER5 (immediate early response 5)
- NKAP (NFKB activating protein)
- NR2F6 (nuclear receptor subfamily 2 group F member 6)
- SHMT1 (serine hydroxymethyltransferase 1)
- SNRNP35 (small nuclear ribonucleoprotein U11/U12 subunit 35)
- TBX20 (T-box transcription factor 20)
- ZBTB34 (zinc finger and BTB domain containing 34)
- ZDHHC24 (zDHHC palmitoyltransferase 24)
